Pathway figure: The impact of agmatine on the molecular and metabolic pathways
Paper: The Molecular and Metabolic Influence of Long Term Agmatine Consumption. Itzhak Nissim, et al. J Biol Chem. 2014 Apr 4;289(14):9710-9729. PMC3975019, FIGURE 13
Text mining of the figure suggests these Homo sapiens genes: PDHB, PRKAR1A, PDHA2, PPARA, DLD, PDHX, PDHA1, PRKACA, PRKAR2A, PPARD, ATF2, DLAT, CREM, PRKACB, ATF1, PRKAR1B, CD36, CREB5, PRKAR2B, CREB3, PPARG, CREB1, PPARGC1A, CREB3L1, PC, CREB3L2, PRKACG, CREB3L3, CREB3L4

Caption: A schematic representation of the impact of agmatine on the molecular and metabolic pathways. The current findings indicate that AGM elevates the synthesis and levels of cAMP () and subsequently may activate the cAMP-PKA pathway. The latter initiates a molecular and metabolic chain reaction including phosphorylation and activation of CREB, PGC1α, and PPARα. The up-regulation of PPARα resulted in activation of downstream target genes responsible for Car synthesis and transport ( and ) and hence augmented the synthesis of Car and its level in plasma () and tissues (). The increased synthesis of Car together with increased expression of CREB and PGC1α led to increased β-oxidation () and increased fluxes through pyruvate dehydrogenase (PDH), pyruvate carboxylase (PC), the TCA cycle, and gluconeogenesis but decreased glycolysis (). Simultaneously, the up-regulation of UCPs () is expected to elevate the metabolic rate. The latter, when coupled with elevated expression of PPARγ in adipose tissue (), resulted in higher fat oxidation as well as decreased fat mass ( and ), decreased body weight gain (), and thereby improved insulin sensitivity (). In addition, the products of β-oxidation, such as acetyl-CoA together with the augmented cataplerosis and generation of glutamate through the TCA cycle, resulted in augmented synthesis of NAG, stimulation of ureagenesis, and removal of waste nitrogen from the body (). These coordinated changes in gene expression and metabolic pathways and thereby the AGM-induced metabolic reprogramming suggest that AGM may lessen the so-called metabolic syndrome, i.e. the metabolic malfunctions associated with HFD-induced obesity. ↑ indicates stimulation or improvement, and ↓ indicates decrease.
